Type: complex
Organism: Homo sapiens

Curated causal relations that act on it:
HAS1 (Hyaluronan synthase 1) is a component of [this complex].
  Evidence (PMID 25795779; Homo sapiens): Proximity ligation assays with HAS antibodies confirmed the presence of HAS1-HAS2, HAS2-HAS2, and HAS2-HAS3 complexes between endogenously expressed HASs.

HAS2 (Hyaluronan synthase 2) is a component of [this complex].
  Evidence (PMID 25795779; Homo sapiens): Proximity ligation assays with HAS antibodies confirmed the presence of HAS1-HAS2, HAS2-HAS2, and HAS2-HAS3 complexes between endogenously expressed HASs.

Regulated entity: HAS1-HAS2 hyaluronan biosynthesis complex
Identifier: SIGNOR-C698
Members: HAS1, HAS2